A drug

[Properties]
  Formula: C21H36O5. C4H11NO3
  Exact mass: 489.3302
  Mol weight: 489.64

[Efficacy]
  Oxytocic, Prostaglandin F receptor agonist

[Targets]
  PTGFR

[Pathways of the targets]
  Calcium signaling pathway (hsa04020)
  Neuroactive ligand-receptor interaction (hsa04080)

[Class]
  Hormonal agent
  DG01961  Prostaglandin derivative
  DG01960  Prostaglandin F derivative

The drug described above: Carboprost tromethamine (USP)
KEGG drug D00682
Also called: Hemabate (TN)

[Products]
  CARBOPROST TROMETHAMINE (ANI Pharmaceuticals), CARBOPROST TROMETHAMINE (Alembic Pharmaceuticals Limited), CARBOPROST TROMETHAMINE (Alembic Pharmaceuticals), CARBOPROST TROMETHAMINE (Amneal Pharmaceuticals LLC), CARBOPROST TROMETHAMINE (BE Pharmaceuticals), CARBOPROST TROMETHAMINE (Caplin Steriles Limited), CARBOPROST TROMETHAMINE (Dr. Reddy's Laboratories), CARBOPROST TROMETHAMINE (Dr. Reddy's Laboratories), CARBOPROST TROMETHAMINE (Dr. Reddy's Laboratories), CARBOPROST TROMETHAMINE (Eugia US LLC), CARBOPROST TROMETHAMINE (Fresenius Kabi USA), CARBOPROST TROMETHAMINE (Gland Pharma Limited), CARBOPROST TROMETHAMINE (Hospira), CARBOPROST TROMETHAMINE (Long Grove Pharmaceuticals), CARBOPROST TROMETHAMINE (Micro Labs Limited), CARBOPROST TROMETHAMINE (ONESOURCE SPECIALTY PHARMA LIMITED), CARBOPROST TROMETHAMINE (Omnivium Pharmaceuticals LLC), CARBOPROST TROMETHAMINE (SOLA Pharmaceuticals), CARBOPROST TROMETHAMINE (Sagent Pharmaceuticals), CARBOPROST TROMETHAMINE (Xellia Pharmaceuticals USA LLC)

[Classification]
  Anatomical Therapeutic Chemical (ATC) classification > G GENITO URINARY SYSTEM AND SEX HORMONES > G02 OTHER GYNECOLOGICALS > G02A UTEROTONICS > G02AD Prostaglandins > G02AD04 Carboprost
  USP drug classification > Hormonal Agents, Stimulant/Replacement/Modifying (Prostaglandins) > Carboprost
  Drug groups > Hormonal agent > DG01961  Prostaglandin derivative > DG01960  Prostaglandin F derivative > DG00449  Carboprost
  Target-based classification of drugs > G Protein-coupled receptors > Rhodopsin family > Prostaglandin > PTGFR

[Comment]
  Prostaglandin derivative
  ATC code: G02AD04
  Chemical structure group: DG00449
  Product (DG00449): D00682<US>

[Cross-references]
  CAS: 58551-69-2
  PubChem: 7847748
  LigandBox: D00682
